ykvPQ
Bacillus subtilis 168, DBTBS 4.1

Genes
Genes Synonyms Direction Genome position Function COG ID
ykvP
+ 1444099..1445298 COG4641S
ykvQ
+ 1445638..1446336 COG3858R

Operon evidence: Northern blotting (2.5 kb transcript)
Reference: Kodama T, et al. (2000)

Promoters

Binding factor Regulation Location Absolute position Binding seq.(cis-element) Experimental evidence
SigK Promoter ND ND ND Kodama T, et al. (2000): NB DB

Terminator

No Data
